Organism: Homo sapiens

Ligands in cell-cell communication lists:
- CFH (Complement factor H): listed by CellTalkDB, Cellinker (via LIANA), ConnectomeDB2025, LIANA consensus, LRdb, NicheNet v1, NicheNet v2, OmniPath ligrecextra, Ramilowski 2015, connectomeDB2020, iTALK; secreted ligand; literature supported; predicted; PMID 9558116
- ICAM4 (Intercellular adhesion molecule 4): listed by CellTalkDB, Cellinker (via LIANA), ConnectomeDB2025, LIANA consensus, LRdb, NicheNet v1, NicheNet v2, OmniPath ligrecextra, Ramilowski 2015, connectomeDB2020, iTALK; plasma membrane ligand; literature supported; stimulation; PMID 10846180, 15355350
- C3 (Complement C3): listed by CellTalkDB, ConnectomeDB2025, LIANA consensus, LRdb, NicheNet v1, NicheNet v2, OmniPath ligrecextra, Ramilowski 2015, connectomeDB2020, iTALK; secreted ligand; literature supported; predicted; stimulation; PMID 26293614, 4062888, 11073102, 24065820
- HP (Haptoglobin): listed by CellTalkDB, Cellinker (via LIANA), ConnectomeDB2025, LIANA consensus, LRdb, NicheNet v2, OmniPath ligrecextra, Ramilowski 2015, connectomeDB2020, iTALK; secreted ligand; literature supported; PMID 11967116, 8786317
- FGA (Fibrinogen alpha chain): listed by CellTalkDB, ConnectomeDB2025, LIANA consensus, LRdb, NicheNet v2, OmniPath ligrecextra, Ramilowski 2015, connectomeDB2020, iTALK; secreted ligand; literature supported; PMID 16601240, 11588042
- ICAM1 (Intercellular adhesion molecule 1): listed by CellTalkDB, ConnectomeDB2025, LRdb, NicheNet v1, NicheNet v2, OmniPath ligrecextra, Ramilowski 2015, connectomeDB2020, iTALK; plasma membrane ligand; literature supported; predicted; PMID 11073102, 9488691
- ICAM2 (Intercellular adhesion molecule 2): listed by CellTalkDB, ConnectomeDB2025, LRdb, NicheNet v1, NicheNet v2, OmniPath ligrecextra, Ramilowski 2015, connectomeDB2020, iTALK; plasma membrane ligand; literature supported; PMID 10352278
- SPON2 (Spondin-2): listed by CellTalkDB, ConnectomeDB2025, LIANA consensus, LRdb, NicheNet v2, OmniPath ligrecextra, Ramilowski 2015, connectomeDB2020, iTALK; secreted ligand; inferred from the human pair; putative; PMID 30869196, 16105980
- F10 (Coagulation factor X): listed by CellTalkDB, ConnectomeDB2025, LIANA consensus, LRdb, NicheNet v2, OmniPath ligrecextra, Ramilowski 2015, iTALK; putative; PMID 32196115, 2835359
- FGB (Fibrinogen beta chain): listed by CellTalkDB, LIANA consensus, LRdb, NicheNet v2, OmniPath ligrecextra, Ramilowski 2015, connectomeDB2020, iTALK; secreted ligand; literature supported; PMID 16601240
- LPA (Apolipoprotein(a)): listed by CellTalkDB, ConnectomeDB2025, LIANA consensus, LRdb, NicheNet v2, OmniPath ligrecextra, Ramilowski 2015, iTALK; putative; PMID 16403785
- MMP9 (Matrix metalloproteinase-9): listed by CellTalkDB, LIANA consensus, LRdb, NicheNet v1, NicheNet v2, OmniPath ligrecextra, Ramilowski 2015, iTALK; putative; predicted; PMID 32196115, 12824186
- PLAT (Tissue-type plasminogen activator): listed by CellTalkDB, ConnectomeDB2025, LIANA consensus, LRdb, NicheNet v2, OmniPath ligrecextra, Ramilowski 2015, iTALK; inferred from the human pair; putative; PMID 22677557
- APOB (Apolipoprotein B-100): listed by CellTalkDB, LIANA consensus, LRdb, NicheNet v2, OmniPath ligrecextra, Ramilowski 2015, iTALK; putative; PMID 32196115
- CCN1 (CCN family member 1): listed by CellTalkDB, Cellinker (via LIANA), ConnectomeDB2025, LIANA consensus, NicheNet v2, OmniPath ligrecextra, connectomeDB2020; secreted ligand; inferred from the human pair; stimulation; PMID 12036876, 12736251
- CCN2 (CCN family member 2): listed by CellTalkDB, Cellinker (via LIANA), ConnectomeDB2025, LIANA consensus, NicheNet v2, OmniPath ligrecextra, connectomeDB2020; secreted ligand; stimulation; PMID 12736251, 12036876
- CD40LG (CD40 ligand): listed by CellTalkDB, ConnectomeDB2025, LRdb, NicheNet v2, OmniPath ligrecextra, Ramilowski 2015, iTALK; putative; checkpoint; PMID 32196115, 17372166, 22461623, 32149455
- KNG1 (Kininogen-1): listed by CellTalkDB, ConnectomeDB2025, LIANA consensus, LRdb, OmniPath ligrecextra, Ramilowski 2015, iTALK; putative; PMID 32196115, 10845911
- PLAU (Urokinase-type plasminogen activator): listed by CellTalkDB, ConnectomeDB2025, LIANA consensus, LRdb, OmniPath ligrecextra, Ramilowski 2015, iTALK; putative; PMID 21969013
- PROC (Vitamin K-dependent protein C): listed by CellTalkDB, LIANA consensus, LRdb, NicheNet v2, OmniPath ligrecextra, Ramilowski 2015, iTALK; putative; PMID 28408624
- PLG (Plasminogen): listed by CellTalkDB, LIANA consensus, LRdb, OmniPath ligrecextra, Ramilowski 2015, iTALK; putative; PMID 32196115
- SELPLG (P-selectin glycoprotein ligand 1): listed by CellTalkDB, LIANA consensus, LRdb, OmniPath ligrecextra, Ramilowski 2015, iTALK; putative; PMID 32196115
- CTGF: listed by LRdb, NicheNet v1, Ramilowski 2015, iTALK; literature supported; growth factor; PMID 12736251
- CYR61: listed by LRdb, NicheNet v1, Ramilowski 2015, iTALK; literature supported; PMID 12036876
- JAM3 (Junctional adhesion molecule C): listed by Cellinker (via LIANA), ConnectomeDB2025, NicheNet v1, NicheNet v2; PMID 12208882, 16093349
- FCER2 (Low affinity immunoglobulin epsilon Fc receptor): listed by ConnectomeDB2025, NicheNet v2; PMID 7621072
- GP1BA (Platelet glycoprotein Ib alpha chain): listed by ConnectomeDB2025, NicheNet v2; PMID 14530377
- GP5 (Platelet glycoprotein V): listed by Cellinker (via LIANA), NicheNet v2
- THY1 (Thy-1 membrane glycoprotein): listed by ConnectomeDB2025, NicheNet v2; PMID 15004192, 15850796
- Acetaldehyde: listed by MetaLinksDB; metabolite binding; score 800
- Calcium: listed by MetaLinksDB; metabolite binding; score 815
- Chloride ion: listed by MetaLinksDB; metabolite binding; score 859
- Ethanol: listed by MetaLinksDB; metabolite inhibition; score 903
- FGG (Fibrinogen gamma chain): listed by ConnectomeDB2025; PMID 16601240
- GP1BB (Platelet glycoprotein Ib beta chain): listed by Cellinker (via LIANA)
- GP9 (Platelet glycoprotein IX): listed by Cellinker (via LIANA)
- Glycerol: listed by MetaLinksDB; metabolite binding; score 837
- ITGB2 (Integrin beta-2): listed by NicheNet v1; predicted
- MMP13 (Collagenase 3): listed by NicheNet v1; predicted
- PTN (Pleiotrophin): listed by ConnectomeDB2025; PMID 28939773
- Polyethylene glycol: listed by MetaLinksDB; metabolite binding; score 822
- SIGLEC15 (Sialic acid-binding Ig-like lectin 15): listed by ConnectomeDB2025; PMID 37311743
- Sodium: listed by MetaLinksDB; metabolite binding; score 830
- THBS1 (Thrombospondin-1): listed by NicheNet v1; predicted

Receptor: ITGAM
Protein name: Integrin alpha-M